DPR (cpd23206) in ModelSEED biochemistry

formula C55H90O8P, charge -1, mass 910.0; SMILES CC(C)=CCC/C(C)=C/CC/C(C)=C\CC/C(C)=C\CC/C(C)=C\CC/C(C)=C\CC/C(C)=C\CC/C(C)=C\CC/C(C)=C\CC/C(C)=C\COP(=O)([O-])O[C@@H]1O[C@H](CO)[C@@H](O)[C@H]1O; InChIKey YRIPSPRNAZBQAG-VSQGLHABSA-M

Synonyms: 1-O-({[(2Z,6Z,10Z,14Z,18Z,22Z,26Z,30Z,34E)-3,7,11,15,19,23,27,31,35,39-decamethyltetraconta-2,6,10,14,18,22,26,30,34,38-decaen-1-yl]oxy}phosphinato)-beta-D-ribofuranose; decaprenyl-phosphoryl-beta-D-ribose; decaprenylphosphoryl-beta-D-riboofuranose; trans,octa-cis-decaprenylphospho-beta-D-ribofuranose; trans,octacis-Decaprenylphospho-beta-D-ribofuranose; trans,octacis-decaprenylphospho-beta-D-ribofuranose; trans,polycis-decaprenylphospho-beta-D-ribofuranose(1-)

KEGG C20368; MetaCyc CPD-12040; ChEBI 66881

Formed in:
- H2O + decaprenylphosphoryl-beta-D-5-phosphoribose => Phosphate + DPR (rxn21380)
Consumed in:
- DPR + NAD-P-OR-NOP <=> H+ + DPX + NADH-P-OR-NOP (rxn21381)
- NADP + DPR <=> NADPH + H+ + DPX (rxn37037)
- NAD + DPR <=> NADH + H+ + DPX (rxn37038)
- FAD + DPR <=> FADH2 + DPX (rxn40012, EC 1.1.98.3)